Organism: Homo sapiens
Source: TCDB, family

Members (2):
APH1A, APH1B

Category: Anterior Pharynx-defective Water Channel (APH-WC)